Causal activity model. Organism: Danio rerio.

1. activity of sdhb [mutant phenotype: PMID 33156815]
   is causally upstream of or within mitochondrial electron transport, succinate to ubiquinone [mutant phenotype: PMID 33156815]

Gene products: sdhb

Model: enabled by sdhb Drer